# TUSC3
Organism: Homo sapiens
Identifier: Q13454
Protein name: Dolichyl-diphosphooligosaccharide--protein glycosyltransferase subunit TUSC3

Regulation collected from pathway and interaction resources:
- hsa-miR-181a-5p targets the mRNA of TUSC3 [miRTarBase; PMID 28288641]
- hsa-miR-30e-5p;hsa-miR-30e targets the mRNA of TUSC3 [miRTarBase; PMID 28288641]
- hsa-miR-320d targets the mRNA of TUSC3 [miRTarBase; PMID 34733314]
- hsa-miR-873 targets the mRNA of TUSC3 [miRTarBase; PMID 32655319]
- Binding partners, no direction known: PPP1CA [HPRD, SPIKE; PMID 15231748, 16189514]

Intercellular roles and location: extracellular, intracellular, receptor, transmembrane